MNXR111398: L-iduronidase

Reaction: L-idopyranuronic acid + G13036 = G13035 + H2O
Not balanced or not checked.
Compounds:
- L-idopyranuronic acid (MNXM163836; chebi:47903), C6H10O7, charge 0, SMILES O=C(O)[C@@H]1OC(O)[C@H](O)[C@@H](O)[C@@H]1O
- G13036 (MNXM9281; keggG:G13036)
- G13035 (MNXM9323; keggG:G13035)
- H2O (WATER; mnx:WATER), H2O, charge 0, SMILES [H]O[H]
EC numbers: 3.2.1.76 (L-iduronidase)

The same reaction in each source database:
- KEGG R07813: G13035 + H2O <=> G13036 + L-Iduronic acid
